enabled by KAE1 Scer
GO-CAM causal activity model. Organism: Saccharomyces cerevisiae S288C.
Gene products: KAE1

Activities:
1. nucleotidase activity, enabled by KAE1 [direct assay, mutant phenotype: PMID 36416748]
   input: ADP [PMID 36416748]; GDP [PMID 36416748]
   part of: telomere maintenance [PMID 36416748]